# SinR regulon

Organism: Bacillus subtilis 168
Source: DBTBS 4.1
Positions: relative to the transcription start

dual-function regulator which is essential for the late-growth processes of competence and motility and is also a repressor of others, e.g., sporulation and subtilisin synthesis. Might be a leucine zipper protein. In aprE there are two binding sites and SinR binds more strongly to the distal site, which contains two dyad symmetry sites

Repressed targets (5):
- aprE, serine alkaline protease (Ca(2+)-dependent subtilisin E): SigA promoter, site ATTGTTCTCACGGAAGCACACGCAGGTCATTTGAACGAATTTTTTC at -265:-220, Gaur NK, et al. (1991): DP GS FT; Olmos J, et al. (1997): DB RG; Ogura M, et al. (2003): DB RG
- epr, extracellular serine protease: SigD promoter, site CGGCCCACTCGTTCCCAAACACACTCGCCATGA at -407:-375, Kodgire P, et al. (2006): DP RG GS DB SDM
- rok, repressor of comK: Hoa TT, et al. (2002): RG DB; Hahn J, et al. (1994): DB; Van Sinderen D & Venema G (1994): RG DB; Western blot
Operon yqxM-sipW-tasA
  - yqxM: SigA promoter, site TGAAAACATTCTTTTAAACGAACAAAATG at -80:-52, Chu F, et al. (2006): RG GS FT; SigA promoter, site TTGTGAAGTTCTTTAAAGAGAACGATTGTCA at -4:+27, Chu F, et al. (2006): RG GS FT
Operon eps
  - yveK: SigA promoter, site TCGTTATTTCGTTCATTATAAGGAATTTTTCGTTCTTTAT at -163:-124, Kearns DB, et al. (2005): GS FT RG; SigA promoter, site TTTGTTCTCTAAAGAGAACTTATTGG at -73:-48, Kearns DB, et al. (2005): GS FT RG

Regulator gene: master regulator of biofilm formation
Factor type: Xre
